Durapatite
organism not stated, Comparative Toxicogenomics Database, MeSH D017886

Interactions in context:
- MGP protein binds to Durapatite (PMID 21705322)
